MNXR195951: reaction in the MetaNetX namespace

Reaction: dihydro-nogalonic acid methyl ester (MNXM11367) = methyl nogalonate (MNXM1370098)
Not balanced or not checked.
Compounds:
- dihydro-nogalonic acid methyl ester (MNXM11367; chebi:31486), C21H18O8, charge 0, SMILES COC(=O)CC1=CC2=C(C(=O)C3=C(O)C=CC=C3C2=O)C(O)=C1C(=O)CC(C)O
- methyl nogalonate (MNXM1370098; chebi:84345), C21H15O8, charge -1, SMILES COC(=O)CC1=CC2=C(C(=O)C3=C([O-])C=CC=C3C2=O)C(O)=C1C(=O)CC(C)=O

The same reaction in each source database:
- KEGG R06678: Methyl nogalonate <=> Dihydro-NAME
